Regulon: Fur regulon
Species: Desulfuromonas acetoxidans DSM 684
Database: RegPrecise 3
Biological process: Iron homeostasis
Effector: Iron ion, (Fe2+)
Regulator family: FUR
Regulator locus tag: Dace_1982
Regulog: Fur - Desulfuromonadales
Regulator type: Transcription factor
Regulation mode: repressor (activator)
Size: 4 genes in 3 operons
Method: comparative genomics reconstruction; positions are relative to the first gene's start codon

Regulated operons:
- fur. Site: TTGAACATCATTTTCAT at -38 (score 5.4). Genes: fur (Dace_1982): Ferric uptake regulation protein FUR.
- feoA-feoB. Site: ATGAAATACACTTTCAA at -55 (score 5.4). Genes: feoA (Dace_2814): Ferrous iron transport protein A; feoB (Dace_2815): Ferrous iron transport protein B.
- PF10087. Site: TTGAAAATGACTTTCAA at -78 (score 6). Genes: PF10087 (Dace_0095): hypothetical protein.
